PathWhiz transport with no transporter recorded (Mus musculus)

PE(20:3(5Z,8Z,11Z)/22:5(7Z,10Z,13Z,16Z,19Z)): Endoplasmic Reticulum Membrane => Mitochondrial membrane
PC(20:3(5Z,8Z,11Z)/22:5(7Z,10Z,13Z,16Z,19Z)): Endoplasmic Reticulum Membrane <=> Mitochondrial membrane
PE(20:3(5Z,8Z,11Z)/22:6(4Z,7Z,10Z,13Z,16Z,19Z)): Mitochondrial Inner Membrane => Mitochondrial membrane
PE(20:3(5Z,8Z,11Z)/22:6(4Z,7Z,10Z,13Z,16Z,19Z)): Endoplasmic Reticulum Membrane => Mitochondrial membrane
PC(20:3(5Z,8Z,11Z)/22:6(4Z,7Z,10Z,13Z,16Z,19Z)): Endoplasmic Reticulum Membrane <=> Mitochondrial membrane
PE(20:3(5Z,8Z,11Z)/24:0): Mitochondrial Inner Membrane => Mitochondrial membrane
PE(20:3(5Z,8Z,11Z)/24:0): Endoplasmic Reticulum Membrane => Mitochondrial membrane
PC(20:3(5Z,8Z,11Z)/24:0): Endoplasmic Reticulum Membrane <=> Mitochondrial membrane
PE(20:3(5Z,8Z,11Z)/24:1(15Z)): Mitochondrial Inner Membrane => Mitochondrial membrane
PE(20:3(5Z,8Z,11Z)/24:1(15Z)): Endoplasmic Reticulum Membrane => Mitochondrial membrane
PC(20:3(5Z,8Z,11Z)/24:1(15Z)): Endoplasmic Reticulum Membrane <=> Mitochondrial membrane
PE(20:3(8Z,11Z,14Z)/20:3(8Z,11Z,14Z)): Mitochondrial Inner Membrane => Mitochondrial membrane
PE(20:3(8Z,11Z,14Z)/20:3(8Z,11Z,14Z)): Endoplasmic Reticulum Membrane => Mitochondrial membrane
PC(20:3(8Z,11Z,14Z)/20:3(8Z,11Z,14Z)): Endoplasmic Reticulum Membrane <=> Mitochondrial membrane
PE(20:3(8Z,11Z,14Z)/20:4(5Z,8Z,11Z,14Z)): Mitochondrial Inner Membrane => Mitochondrial membrane
PE(20:3(8Z,11Z,14Z)/20:4(5Z,8Z,11Z,14Z)): Endoplasmic Reticulum Membrane => Mitochondrial membrane
PC(20:3(8Z,11Z,14Z)/20:4(5Z,8Z,11Z,14Z)): Endoplasmic Reticulum Membrane <=> Mitochondrial membrane
PE(20:3(8Z,11Z,14Z)/20:4(8Z,11Z,14Z,17Z)): Mitochondrial Inner Membrane => Mitochondrial membrane
PE(20:3(8Z,11Z,14Z)/20:4(8Z,11Z,14Z,17Z)): Endoplasmic Reticulum Membrane => Mitochondrial membrane
PC(20:3(8Z,11Z,14Z)/20:4(8Z,11Z,14Z,17Z)): Endoplasmic Reticulum Membrane <=> Mitochondrial membrane
PE(20:3(8Z,11Z,14Z)/20:5(5Z,8Z,11Z,14Z,17Z)): Mitochondrial Inner Membrane => Mitochondrial membrane
PE(20:3(8Z,11Z,14Z)/20:5(5Z,8Z,11Z,14Z,17Z)): Endoplasmic Reticulum Membrane => Mitochondrial membrane
PC(20:3(8Z,11Z,14Z)/20:5(5Z,8Z,11Z,14Z,17Z)): Endoplasmic Reticulum Membrane <=> Mitochondrial membrane
PE(20:3(8Z,11Z,14Z)/22:0): Mitochondrial Inner Membrane => Mitochondrial membrane
PE(20:3(8Z,11Z,14Z)/22:0): Endoplasmic Reticulum Membrane => Mitochondrial membrane
PC(20:3(8Z,11Z,14Z)/22:0): Endoplasmic Reticulum Membrane <=> Mitochondrial membrane
PE(20:3(8Z,11Z,14Z)/22:1(13Z)): Mitochondrial Inner Membrane => Mitochondrial membrane
PE(20:3(8Z,11Z,14Z)/22:1(13Z)): Endoplasmic Reticulum Membrane => Mitochondrial membrane
PC(20:3(8Z,11Z,14Z)/22:1(13Z)): Endoplasmic Reticulum Membrane <=> Mitochondrial membrane
PE(20:3(8Z,11Z,14Z)/22:2(13Z,16Z)): Mitochondrial Inner Membrane => Mitochondrial membrane
PE(20:3(8Z,11Z,14Z)/22:2(13Z,16Z)): Endoplasmic Reticulum Membrane => Mitochondrial membrane
PC(20:3(8Z,11Z,14Z)/22:2(13Z,16Z)): Endoplasmic Reticulum Membrane <=> Mitochondrial membrane
PE(20:3(8Z,11Z,14Z)/22:4(7Z,10Z,13Z,16Z)): Mitochondrial Inner Membrane => Mitochondrial membrane
PE(20:3(8Z,11Z,14Z)/22:4(7Z,10Z,13Z,16Z)): Endoplasmic Reticulum Membrane => Mitochondrial membrane
PC(20:3(8Z,11Z,14Z)/22:4(7Z,10Z,13Z,16Z)): Endoplasmic Reticulum Membrane <=> Mitochondrial membrane
PE(20:3(8Z,11Z,14Z)/22:5(4Z,7Z,10Z,13Z,16Z)): Mitochondrial Inner Membrane => Mitochondrial membrane
PE(20:3(8Z,11Z,14Z)/22:5(4Z,7Z,10Z,13Z,16Z)): Endoplasmic Reticulum Membrane => Mitochondrial membrane
PC(20:3(8Z,11Z,14Z)/22:5(4Z,7Z,10Z,13Z,16Z)): Endoplasmic Reticulum Membrane <=> Mitochondrial membrane
PE(20:3(8Z,11Z,14Z)/22:5(7Z,10Z,13Z,16Z,19Z)): Mitochondrial Inner Membrane => Mitochondrial membrane
PE(20:3(8Z,11Z,14Z)/22:5(7Z,10Z,13Z,16Z,19Z)): Endoplasmic Reticulum Membrane => Mitochondrial membrane
PC(20:3(8Z,11Z,14Z)/22:5(7Z,10Z,13Z,16Z,19Z)): Endoplasmic Reticulum Membrane <=> Mitochondrial membrane
PE(20:3(8Z,11Z,14Z)/22:6(4Z,7Z,10Z,13Z,16Z,19Z)): Mitochondrial Inner Membrane => Mitochondrial membrane
PE(20:3(8Z,11Z,14Z)/22:6(4Z,7Z,10Z,13Z,16Z,19Z)): Endoplasmic Reticulum Membrane => Mitochondrial membrane
PC(20:3(8Z,11Z,14Z)/22:6(4Z,7Z,10Z,13Z,16Z,19Z)): Endoplasmic Reticulum Membrane <=> Mitochondrial membrane
PE(20:3(8Z,11Z,14Z)/24:0): Mitochondrial Inner Membrane => Mitochondrial membrane
PE(20:3(8Z,11Z,14Z)/24:0): Endoplasmic Reticulum Membrane => Mitochondrial membrane
PC(20:3(8Z,11Z,14Z)/24:0): Endoplasmic Reticulum Membrane <=> Mitochondrial membrane
PE(20:3(8Z,11Z,14Z)/24:1(15Z)): Mitochondrial Inner Membrane => Mitochondrial membrane
PE(20:3(8Z,11Z,14Z)/24:1(15Z)): Endoplasmic Reticulum Membrane => Mitochondrial membrane
PC(20:3(8Z,11Z,14Z)/24:1(15Z)): Endoplasmic Reticulum Membrane <=> Mitochondrial membrane
PE(20:4(5Z,8Z,11Z,14Z)/20:4(5Z,8Z,11Z,14Z)): Mitochondrial Inner Membrane => Mitochondrial membrane
PE(20:4(5Z,8Z,11Z,14Z)/20:4(5Z,8Z,11Z,14Z)): Endoplasmic Reticulum Membrane => Mitochondrial membrane
PC(20:4(5Z,8Z,11Z,14Z)/20:4(5Z,8Z,11Z,14Z)): Endoplasmic Reticulum Membrane <=> Mitochondrial membrane
PE(20:4(5Z,8Z,11Z,14Z)/20:4(8Z,11Z,14Z,17Z)): Mitochondrial Inner Membrane => Mitochondrial membrane
PE(20:4(5Z,8Z,11Z,14Z)/20:4(8Z,11Z,14Z,17Z)): Endoplasmic Reticulum Membrane => Mitochondrial membrane
PC(20:4(5Z,8Z,11Z,14Z)/20:4(8Z,11Z,14Z,17Z)): Endoplasmic Reticulum Membrane <=> Mitochondrial membrane
PE(20:4(5Z,8Z,11Z,14Z)/20:5(5Z,8Z,11Z,14Z,17Z)): Mitochondrial Inner Membrane => Mitochondrial membrane
PE(20:4(5Z,8Z,11Z,14Z)/20:5(5Z,8Z,11Z,14Z,17Z)): Endoplasmic Reticulum Membrane => Mitochondrial membrane
PC(20:4(5Z,8Z,11Z,14Z)/20:5(5Z,8Z,11Z,14Z,17Z)): Endoplasmic Reticulum Membrane <=> Mitochondrial membrane
PE(20:4(5Z,8Z,11Z,14Z)/22:0): Mitochondrial Inner Membrane => Mitochondrial membrane
PE(20:4(5Z,8Z,11Z,14Z)/22:0): Endoplasmic Reticulum Membrane => Mitochondrial membrane
PC(20:4(5Z,8Z,11Z,14Z)/22:0): Endoplasmic Reticulum Membrane <=> Mitochondrial membrane
PE(20:4(5Z,8Z,11Z,14Z)/22:1(13Z)): Mitochondrial Inner Membrane => Mitochondrial membrane
PE(20:4(5Z,8Z,11Z,14Z)/22:1(13Z)): Endoplasmic Reticulum Membrane => Mitochondrial membrane
PC(20:4(5Z,8Z,11Z,14Z)/22:1(13Z)): Endoplasmic Reticulum Membrane <=> Mitochondrial membrane
PE(20:4(5Z,8Z,11Z,14Z)/22:2(13Z,16Z)): Mitochondrial Inner Membrane => Mitochondrial membrane
PE(20:4(5Z,8Z,11Z,14Z)/22:2(13Z,16Z)): Endoplasmic Reticulum Membrane => Mitochondrial membrane
PC(20:4(5Z,8Z,11Z,14Z)/22:2(13Z,16Z)): Endoplasmic Reticulum Membrane <=> Mitochondrial membrane
PE(20:4(5Z,8Z,11Z,14Z)/22:4(7Z,10Z,13Z,16Z)): Mitochondrial Inner Membrane => Mitochondrial membrane
PE(20:4(5Z,8Z,11Z,14Z)/22:4(7Z,10Z,13Z,16Z)): Endoplasmic Reticulum Membrane => Mitochondrial membrane
PC(20:4(5Z,8Z,11Z,14Z)/22:4(7Z,10Z,13Z,16Z)): Endoplasmic Reticulum Membrane <=> Mitochondrial membrane
PE(20:4(5Z,8Z,11Z,14Z)/22:5(4Z,7Z,10Z,13Z,16Z)): Mitochondrial Inner Membrane => Mitochondrial membrane
PE(20:4(5Z,8Z,11Z,14Z)/22:5(4Z,7Z,10Z,13Z,16Z)): Endoplasmic Reticulum Membrane => Mitochondrial membrane
PC(20:4(5Z,8Z,11Z,14Z)/22:5(4Z,7Z,10Z,13Z,16Z)): Endoplasmic Reticulum Membrane <=> Mitochondrial membrane
PE(20:4(5Z,8Z,11Z,14Z)/22:5(7Z,10Z,13Z,16Z,19Z)): Mitochondrial Inner Membrane => Mitochondrial membrane
PE(20:4(5Z,8Z,11Z,14Z)/22:5(7Z,10Z,13Z,16Z,19Z)): Endoplasmic Reticulum Membrane => Mitochondrial membrane
PC(20:4(5Z,8Z,11Z,14Z)/22:5(7Z,10Z,13Z,16Z,19Z)): Endoplasmic Reticulum Membrane <=> Mitochondrial membrane
PE(20:4(5Z,8Z,11Z,14Z)/22:6(4Z,7Z,10Z,13Z,16Z,19Z)): Mitochondrial Inner Membrane => Mitochondrial membrane
PE(20:4(5Z,8Z,11Z,14Z)/22:6(4Z,7Z,10Z,13Z,16Z,19Z)): Endoplasmic Reticulum Membrane => Mitochondrial membrane
PC(20:4(5Z,8Z,11Z,14Z)/22:6(4Z,7Z,10Z,13Z,16Z,19Z)): Endoplasmic Reticulum Membrane <=> Mitochondrial membrane
PE(20:4(5Z,8Z,11Z,14Z)/24:0): Mitochondrial Inner Membrane => Mitochondrial membrane
PE(20:4(5Z,8Z,11Z,14Z)/24:0): Endoplasmic Reticulum Membrane => Mitochondrial membrane
PC(20:4(5Z,8Z,11Z,14Z)/24:0): Endoplasmic Reticulum Membrane <=> Mitochondrial membrane
PE(20:4(5Z,8Z,11Z,14Z)/24:1(15Z)): Mitochondrial Inner Membrane => Mitochondrial membrane
PE(20:4(5Z,8Z,11Z,14Z)/24:1(15Z)): Endoplasmic Reticulum Membrane => Mitochondrial membrane
PC(20:4(5Z,8Z,11Z,14Z)/24:1(15Z)): Endoplasmic Reticulum Membrane <=> Mitochondrial membrane
PE(20:4(8Z,11Z,14Z,17Z)/20:4(8Z,11Z,14Z,17Z)): Mitochondrial Inner Membrane => Mitochondrial membrane
PE(20:4(8Z,11Z,14Z,17Z)/20:4(8Z,11Z,14Z,17Z)): Endoplasmic Reticulum Membrane => Mitochondrial membrane
PC(20:4(8Z,11Z,14Z,17Z)/20:4(8Z,11Z,14Z,17Z)): Endoplasmic Reticulum Membrane <=> Mitochondrial membrane
PE(20:4(8Z,11Z,14Z,17Z)/20:5(5Z,8Z,11Z,14Z,17Z)): Mitochondrial Inner Membrane => Mitochondrial membrane
PE(20:4(8Z,11Z,14Z,17Z)/20:5(5Z,8Z,11Z,14Z,17Z)): Endoplasmic Reticulum Membrane => Mitochondrial membrane
PC(20:4(8Z,11Z,14Z,17Z)/20:5(5Z,8Z,11Z,14Z,17Z)): Endoplasmic Reticulum Membrane <=> Mitochondrial membrane